Glycan: (Cho)2 (Gal)2 (Glc)1 (Kdo)2 (Lgro-manHep)4 (LipidA)1 (P)2
KEGG glycan G12909

Properties
  Composition: (Cho)2 (Gal)2 (Glc)1 (Kdo)2 (Lgro-manHep)4 (LipidA)1 (P)2

References
  St Michael F et al. Structural analysis of the lipopolysaccharide of Pasteurella multocida strain VP161: identification of both Kdo-P and Kdo-Kdo species in the lipopolysaccharide. Carbohydr Res 340:59-68 (2005) PMID:15620667
